MNXR108131: UDP-alpha-D-galactose:procollagen-5-hydroxy-L-lysine D-galactosyltransferase

Reaction: UDP (MNXM1102128) + H(+) (MNXM1) + 5-(D-Galactosyloxy)-L-lysine-procollagen (MNXM78106) = UDP-alpha-D-galactose (MNXM1104754) + Procollagen 5-hydroxy-L-lysine (MNXM730025)
Mass and charge balanced.
Compounds:
- UDP (MNXM1102128; chebi:58223), C9H11N2O12P2, charge -3, SMILES O=C1C=CN([C@@H]2O[C@H](COP(=O)([O-])OP(=O)([O-])[O-])[C@@H](O)[C@H]2O)C(=O)N1
- H(+) (MNXM1; mnx:PROTON), H, charge 1, SMILES [H+]
- 5-(D-Galactosyloxy)-L-lysine-procollagen (MNXM78106; keggC:C04487), C13H23N3O8*2, charge 0, SMILES [*]NC(=O)[C@H](CC[C@H](CN)O[C@@H]1O[C@H](CO)[C@H](O)[C@H](O)[C@H]1O)NC([*])=O
- UDP-alpha-D-galactose (MNXM1104754; chebi:66914), C15H22N2O17P2, charge -2, SMILES O=C1C=CN([C@@H]2O[C@H](COP(=O)([O-])OP(=O)([O-])O[C@H]3O[C@H](CO)[C@H](O)[C@H](O)[C@H]3O)[C@@H](O)[C@H]2O)C(=O)N1
- Procollagen 5-hydroxy-L-lysine (MNXM730025; keggC:C01211), C7H13N3O3*2, charge 0, SMILES [*]NC(=O)[C@H](CC[C@@H](O)CN)NC([*])=O
EC numbers: 2.4.1.50 (procollagen galactosyltransferase)

The same reaction in each source database:
- KEGG R03380 (UDP-alpha-D-galactose:procollagen-5-hydroxy-L-lysine D-galactosyltransferase): UDP-alpha-D-galactose + Procollagen 5-hydroxy-L-lysine <=> UDP + 5-(D-Galactosyloxy)-L-lysine-procollagen
